Organism: Homo sapiens

Receptors in cell-cell communication lists:
- XCR1 (Chemokine XC receptor 1): listed by CellCall (via LIANA), CellChatDB (via LIANA), CellChatDB v2, CellPhoneDB (via LIANA), CellPhoneDB v5, CellTalkDB, Cellinker (via LIANA), ConnectomeDB2025, Guide to Pharmacology (via LIANA), ICELLNET (via LIANA), ICELLNET v2, Kirouac 2010 (via LIANA), LIANA consensus, LRdb, NicheNet v1, NicheNet v2, OmniPath ligrecextra, Pavlicev 2017, Qiao 2014, Ramilowski 2015, connectomeDB2020, iTALK; XCR signalling; secreted signaling; KEGG: hsa04060; Signaling by Lymphotactin; ligand-receptor; Chemokine: C; secreted ligand; literature supported; stimulation; PMID 9632725, 22633458, 10699158, 11446740, 19556286, 25497737
- ADRA1A (Alpha-1A adrenergic receptor): listed by NicheNet v1; predicted
- ADRA1B (Alpha-1B adrenergic receptor): listed by NicheNet v1; predicted
- ADRA1D (Alpha-1D adrenergic receptor): listed by NicheNet v1; predicted
- AGTR1 (Type-1 angiotensin II receptor): listed by NicheNet v1; predicted
- AVPR1A (Vasopressin V1a receptor): listed by NicheNet v1; predicted
- AVPR1B (Vasopressin V1b receptor): listed by NicheNet v1; predicted
- BDKRB1 (B1 bradykinin receptor): listed by NicheNet v1; predicted
- BDKRB2 (B2 bradykinin receptor): listed by NicheNet v1; predicted
- CASR (Extracellular calcium-sensing receptor): listed by NicheNet v1; predicted
- CCKAR (Cholecystokinin receptor type A): listed by NicheNet v1; predicted
- CCKBR (Gastrin/cholecystokinin type B receptor): listed by NicheNet v1; predicted
- CHRM1 (Muscarinic acetylcholine receptor M1): listed by NicheNet v1; predicted
- CHRM3 (Muscarinic acetylcholine receptor M3): listed by NicheNet v1; predicted
- CHRM5 (Muscarinic acetylcholine receptor M5): listed by NicheNet v1; predicted
- CYSLTR1 (Cysteinyl leukotriene receptor 1): listed by NicheNet v1; predicted
- CYSLTR2 (Cysteinyl leukotriene receptor 2): listed by NicheNet v1; predicted
- EDNRA (Endothelin-1 receptor): listed by NicheNet v1; predicted
- EDNRB (Endothelin receptor type B): listed by NicheNet v1; predicted
- F2R (Proteinase-activated receptor 1): listed by NicheNet v1; predicted
- F2RL1 (Proteinase-activated receptor 2): listed by NicheNet v1; predicted
- F2RL2 (Proteinase-activated receptor 3): listed by NicheNet v1; predicted
- F2RL3 (Proteinase-activated receptor 4): listed by NicheNet v1; predicted
- FFAR1 (Free fatty acid receptor 1): listed by NicheNet v1; predicted
- FFAR2 (Free fatty acid receptor 2): listed by NicheNet v1; predicted
- FFAR3 (Free fatty acid receptor 3): listed by NicheNet v1; predicted
- FPR2 (N-formyl peptide receptor 2): listed by NicheNet v1; predicted
- GCGR (Glucagon receptor): listed by NicheNet v1; predicted
- GHSR (Growth hormone secretagogue receptor type 1): listed by NicheNet v1; predicted
- GNRHR (Gonadotropin-releasing hormone receptor): listed by NicheNet v1; predicted
- GPR132 (Probable G protein-coupled receptor 132): listed by NicheNet v1; predicted
- GPR17 (Uracil nucleotide/cysteinyl leukotriene receptor): listed by NicheNet v1; predicted
- GPR4 (G protein-coupled receptor 4): listed by NicheNet v1; predicted
- GPR65 (G protein-coupled receptor 65): listed by NicheNet v1; predicted
- GPR68 (G protein-coupled receptor 68): listed by NicheNet v1; predicted
- GPRC6A (G protein-coupled receptor family C group 6 member A): listed by NicheNet v1; predicted
- GRM1 (Metabotropic glutamate receptor 1): listed by NicheNet v1; predicted
- GRM5 (Metabotropic glutamate receptor 5): listed by NicheNet v1; predicted
- GRPR (Gastrin-releasing peptide receptor): listed by NicheNet v1; predicted
- HCRTR1 (Orexin/Hypocretin receptor type 1): listed by NicheNet v1; predicted
- HCRTR2 (Orexin receptor type 2): listed by NicheNet v1; predicted
- HRH1 (Histamine H1 receptor): listed by NicheNet v1; predicted
- HTR2A (5-hydroxytryptamine receptor 2A): listed by NicheNet v1; predicted
- HTR2B (5-hydroxytryptamine receptor 2B): listed by NicheNet v1; predicted
- HTR2C (5-hydroxytryptamine receptor 2C): listed by NicheNet v1; predicted
- KISS1R (KiSS-1 receptor): listed by NicheNet v1; predicted
- LPAR1 (Lysophosphatidic acid receptor 1): listed by NicheNet v1; predicted
- LPAR2 (Lysophosphatidic acid receptor 2): listed by NicheNet v1; predicted
- LPAR3 (Lysophosphatidic acid receptor 3): listed by NicheNet v1; predicted
- LPAR4 (Lysophosphatidic acid receptor 4): listed by NicheNet v1; predicted
- LPAR5 (Lysophosphatidic acid receptor 5): listed by NicheNet v1; predicted
- LPAR6 (Lysophosphatidic acid receptor 6): listed by NicheNet v1; predicted
- LTB4R (Leukotriene B4 receptor 1): listed by NicheNet v1; predicted
- LTB4R2 (Leukotriene B4 receptor 2): listed by NicheNet v1; predicted
- MCHR1 (Melanin-concentrating hormone receptor 1): listed by NicheNet v1; predicted
- NMBR (Neuromedin-B receptor): listed by NicheNet v1; predicted
- NMUR1 (Neuromedin-U receptor 1): listed by NicheNet v1; predicted
- NMUR2 (Neuromedin-U receptor 2): listed by NicheNet v1; predicted
- NPFFR1 (Neuropeptide FF receptor 1): listed by NicheNet v1; predicted
- NPFFR2 (Neuropeptide FF receptor 2): listed by NicheNet v1; predicted
- NPSR1 (Neuropeptide S receptor): listed by NicheNet v1; predicted
- NTSR1 (Neurotensin receptor type 1): listed by NicheNet v1; predicted
- NTSR2 (Neurotensin receptor type 2): listed by NicheNet v1; predicted
- OPN4 (Melanopsin): listed by NicheNet v1; predicted
- OXTR (Oxytocin receptor): listed by NicheNet v1; predicted
- P2RY1 (P2Y purinoceptor 1): listed by NicheNet v1; predicted
- P2RY10 (Putative P2Y purinoceptor 10): listed by NicheNet v1; predicted
- P2RY2 (P2Y purinoceptor 2): listed by NicheNet v1; predicted
- P2RY6 (P2Y purinoceptor 6): listed by NicheNet v1; predicted
- PROKR1 (Prokineticin receptor 1): listed by NicheNet v1; predicted
- PROKR2 (Prokineticin receptor 2): listed by NicheNet v1; predicted
- PTAFR (Platelet-activating factor receptor): listed by NicheNet v1; predicted
- PTGER1 (Prostaglandin E2 receptor EP1 subtype): listed by NicheNet v1; predicted
- PTGFR (Prostaglandin F2-alpha receptor): listed by NicheNet v1; predicted
- QRFPR (Pyroglutamylated RF-amide peptide receptor): listed by NicheNet v1; predicted
- TACR1 (Substance-P receptor): listed by NicheNet v1; predicted
- TACR2 (Substance-K receptor): listed by NicheNet v1; predicted
- TACR3 (Neuromedin-K receptor): listed by NicheNet v1; predicted
- TBXA2R (Thromboxane A2 receptor): listed by NicheNet v1; predicted
- TRHR (Thyrotropin-releasing hormone receptor): listed by NicheNet v1; predicted
- UTS2R (Urotensin-2 receptor): listed by NicheNet v1; predicted

Ligand: XCL2
Protein name: Cytokine SCM-1 beta